# (Z,S)-Cinerolone + Pyrethroyl-CoA <=> Cinerin II
KEGG reaction R13668

Equation
(Z,S)-Cinerolone + Pyrethroyl-CoA <=> Cinerin II

Substrate-product pairs
  Cinerin II / (Z,S)-Cinerolone (RC00055)

Comment
  GDSL lipase
  unclear reaction

References
  Kikuta Y et al. Identification and characterization of a GDSL lipase-like protein that catalyzes the ester-forming reaction for pyrethrin biosynthesis in Tanacetum  cinerariifolium- a new target for plant protection. Plant J 71:183-93 (2012) PMID:22385412
